Olfr1090 (MGI:MGI:3030924)
Organism: Mus musculus
Type: Gene Ontology causal activity model

Annotated activities:
- Or8k40 acts causally upstream of or within sensory perception of smell [sequence alignment: PMID 14611657]
- Or8k40 acts causally upstream of or within G protein-coupled receptor signaling pathway [sequence alignment: PMID 14611657]
- Or8k40 has olfactory receptor activity [sequence alignment: PMID 14611657]
Other statements:
- Or8k40 (located in membrane) [sequence alignment: PMID 14611657]